sperm acrosome membrane-associated protein 1
KEGG ortholog K25513
Symbol: SPACA1

Diseases:
- Spermatogenic failure (H01282)

Functional classification:
- KEGG Orthology (KO) > Brite Hierarchies > Protein families: signaling and cellular processes > Cilium and associated proteins
- Cilium and associated proteins > Motile cilia and associated proteins > Sperm associated proteins

Genes in model organisms:
- Homo sapiens (human): SPACA1
- Mus musculus (house mouse): Spaca1
- Rattus norvegicus (rat): Spaca1

References:
- Hao Z et al. SAMP32, a testis-specific, isoantigenic sperm acrosomal membrane-associated protein. Biol Reprod 66:735-44 (2002) PMID:11870081
